Reaction: UDP + lipid A disaccharide (Vibrio cholerae serogroup O1 El Tor) + H(+) = lipid X (Vibrio cholerae serogroup O1 El Tor) + UDP-2-N-[(3R)-3-hydroxytetradecanoyl]-3-O-[(3R)-3-hydroxydodecanoyl]-alpha-D-glucosamine
Mass and charge balanced.

The same reaction in each source database:
- MetaCyc: UDP-2-N-[(3R)-3-hydroxytetradecanoyl]-3-O-[(3R)-3-hydroxydodecanoyl]-alpha-D-glucosamine + lipid X (Vibrio cholerae serogroup O1 El Tor) => lipid A disaccharide (Vibrio cholerae serogroup O1 El Tor) + UDP + H+

Names: lipid-A-disaccharide synthase
EC numbers: 2.4.1.182 (lipid-A-disaccharide synthase)
Source identifiers: MetaCyc RXN-23219
MetaNetX MNXR199891
